A human disease entry

Pathogens
- Streptococcus viridans
- Streptococcus sanguinis
- Streptococcus suis
- Streptococcus gordonii
- Staphylococcus aureus
- Enterococcus
- Corynebacterium diphtheriae
- Rothia aeria
- Aggregatibacter aphrophilus
- Aggregatibacter actinomycetemcomitans
- Mammaliicoccus lentus
- Cardiobacterium hominis
- Eikenella corrodens
- Kingella kingae
- superantigen
- pore-forming toxin
- membrane-damaging toxin

Drugs
- Metronidazole
- Streptomycin sulfate
- Vancomycin hydrochloride
- Gentamicin sulfate
- Erythromycin lactobionate
- Ampicillin sodium
- Penicillin G potassium
- Penicillin G procaine
- Penicillin G sodium
- Cefazolin sodium
- Imipenem and cilastatin sodium
- Daptomycin

This disease is Bacterial endocarditis.
KEGG disease H00334
Also called: Infective endocarditis
Category: Infectious disease

Infective endocarditis is a microbial infection of the endocardial surface of the heart. The characteristic lesion, a vegetation, is composed of a collection of platelets, fibrin, microorganisms, and inflammatory cells. It most commonly involves heart valves but may also occur at the site of a septal defect, on the chordae tendineae, or on the mural endocardium. Staphylococci and streptococci account for 80% of cases of infective endocarditis, with staphylococci currently the most common pathogens. Cerebral complications are the most frequent and most severe extracardiac complications.

Classification
- Infectious diseases > Bacterial infections > Infections caused by bacteria

Cross-references
- ICD-10: I39.8
- MeSH: D004697
- MedlinePlus: 000681

References
- Papadakis MA and McPhee SJ |(ed). Current Medical Diagnosis & Treatment 2007, Forty-Sixth Edition McGraw Hill Education [drug]
- Beynon RP et al. Infective endocarditis. BMJ 333:334-9 (2006) doi:10.1136/bmj.333.7563.334
- Hoen B and Duval X. Clinical practice. Infective endocarditis. N Engl J Med 368:1425-33 (2013) doi:10.1056/NEJMcp1206782
- Mylonakis E and Calderwood SB. Infective endocarditis in adults. N Engl J Med 345:1318-30 (2001) doi:10.1056/NEJMra010082
